Causal activity model. Organism: Homo sapiens.

1. G protein-coupled receptor activity, enabled by GPR161 [PMID 38326651]
   input: GNAS [PMID 38326651]
   occurs in: non-motile cilium membrane [PMID 40384633]
   part of: adenylate cyclase-activating G protein-coupled receptor signaling pathway (part of negative regulation of smoothened signaling pathway) [PMID 38326651]
   directly positively regulates (+) step 2 (GNAS G protein activity) [PMID 38326651]
2. G protein activity, enabled by GNAS [PMID 17110384]
   occurs in: cytoplasmic side of plasma membrane [PMID 12135370]
   part of: adenylate cyclase-activating G protein-coupled receptor signaling pathway [PMID 17110384]
   directly positively regulates (+) step 3 (ADCY3 adenylate cyclase activity) [PMID 17110384]
3. adenylate cyclase activity, enabled by ADCY3 [GO_REF:0000024]
   occurs in: non-motile cilium membrane [PMID 29311635]
   output: 3',5'-cyclic AMP [GO_REF:0000024]
   part of: adenylate cyclase-activating G protein-coupled receptor signaling pathway [GO_REF:0000024]
4. signaling adaptor activity, enabled by GPR161 [GO_REF:0000024]
   input: PRKAR1A [GO_REF:0000024]
   part of: negative regulation of smoothened signaling pathway [GO_REF:0000024]
   directly positively regulates (+) step 5 (PRKAR1A cAMP-dependent protein kinase regulator activity) [GO_REF:0000024]
5. cAMP-dependent protein kinase regulator activity, enabled by PRKAR1A [PMID 35977512]
   part of: negative regulation of smoothened signaling pathway [GO_REF:0000024]
   directly positively regulates (+) step 6 (PRKACA cAMP-dependent protein kinase activity) [PMID 35977512]
6. cAMP-dependent protein kinase activity, enabled by PRKACA [PMID 16705181]
   input: GLI3 [PMID 16705181]
   part of: negative regulation of smoothened signaling pathway [PMID 16705181]
   small-molecule activator (+): 3',5'-cyclic AMP
   provides input for step 7 (GSK3B protein serine/threonine kinase activity) [PMID 16705181]
7. protein serine/threonine kinase activity, enabled by GSK3B [PMID 16705181]
   input: GLI3 [PMID 16705181]
   part of: negative regulation of smoothened signaling pathway [PMID 16705181]
   provides input for step 8 (BTRC ubiquitin-like ligase-substrate adaptor activity) [PMID 16705181]
8. ubiquitin-like ligase-substrate adaptor activity, enabled by BTRC (part of SCF ubiquitin ligase complex) [PMID 16705181]
   input: GLI3 [PMID 16705181]
   part of: protein processing (part of negative regulation of smoothened signaling pathway) [PMID 16705181]
   directly positively regulates (+) step 9 (RBX1 ubiquitin protein ligase activity) [PMID 16705181]
9. ubiquitin protein ligase activity, enabled by RBX1 (part of SCF ubiquitin ligase complex) [PMID 36608670]
   input: GLI3 [PMID 16705181]
   part of: protein processing (part of negative regulation of smoothened signaling pathway) [PMID 16705181]
   directly positively regulates (+) step 10 (GLI3 DNA-binding transcription repressor activity, RNA polymerase II-specific) [PMID 36608670]
10. DNA-binding transcription repressor activity, RNA polymerase II-specific, enabled by GLI3 [PMID 10375510, PMID 16705181]
   occurs in: nucleus [PMID 10375510]
   part of: negative regulation of smoothened signaling pathway [PMID 16705181]

Gene products: ADCY3, BTRC, GLI3, GNAS, GPR161, GSK3B, PRKACA, PRKAR1A, RBX1

Model: GPR161 acts as a negative regulator of smoothened pathway by promoting protein processing of GLI3 into transcription repressor GLI3R (Human).